PGM3
Organism: Homo sapiens

Complexes listed under this subunit:
- HT_SC_Cluster240: PGM3, WRNIP1 [Compleat]